Ceramide and Sphingosine-1-Phosphate in Alzheimer’s Disease and Other Neurodegenerative Disorders
The Role of Ceramide and Sphingosine-1-Phosphate in Alzheimer’s Disease and Other Neurodegenerative Disorders. Kinga Czubowicz, et al. Mol Neurobiol. 2019;56(8):5436-5455. PMC6614129, Fig. 3

a Ceramide-induced axon loss and neuronal apoptosis. According to [], modified. b The roles of S1P and SPHKs in the modulation of neuronal death. According to various authors (see text). Both S1P and ceramide(s) exert major part of their opposing influence on cell survival through multi-level modulation of the PI3K–Akt pathway, which integrates sphingolipid-based signals with clues on the metabolic condition of the cell, stress levels, etc. [, , ]. Moreover, sphingolipid signaling displays links with the transcription factors AP-1 and NF-κB [–], which regulate a plethora of processes including cell death and inflammation. Akt targets FOXO1a, 3a, 4, and 6 are engaged in cell death regulation in human tissues [, ]. The prevailing role of elevated ceramide in cell degeneration/death is mediated by multiple signals: inhibition of mitochondrial respiration and increased production of reactive oxygen species []; the release of AIF, cytochrome c, or SMAC from mitochondria; the Bcl-2-binding protein beclin1; autophagosomal LC3-II (which binds mitochondrial ceramide to induce lethal mitophagy) [–]. While inhibition of HDAC1 and -2 is engaged in the pro-survival signaling of S1P, the role of HDAC3 is more ambiguous [–]. AIF, apoptosis-inducing factor; AP-1, activator protein-1; aSMase, acid SMase; LC3-II, lipidated microtubule-associated protein 1 light chain 3β; C1P, ceramide-1-phosphate; C1PP, C1P phosphatase; CERS, ceramide synthase; DEGS, dihydroceramide desaturase; ERK, extracellular signal-regulated kinase; FOXO, forkhead box protein O; GSK-3β, glycogen synthase kinase 3β; HDAC, histone deacetylase; Jnk, c-Jun N-terminal kinase; MRC, mitochondrial respiratory chain; NF-κB, nuclear factor κB; PI3K, phosphoinositide 3-kinase; PP2A, protein phosphatase 2A; ROS, reactive oxygen species; S1P, sphingosine-1-phosphate; S1PR, S1P receptors; SMAC, second mitochondria-derived activator of caspases; SMase, sphingomyelinase; SPHK, sphingosine kinase; SPT, serine palmitoyltransferase; TRAF2, TNF receptor-associated factor 2

Possible Homo sapiens genes, matched automatically to the figure's text: TRAF2, BAD, GSK3B, HDAC1, HDAC2
